Left side:
- fumarate [fumarate(2−)]: CHEBI:29806; formula C4H2O4, charge -2; SMILES O=C([O-])/C=C/C(=O)[O-]
- L-aspartate [L-aspartate(1−)]: CHEBI:29991; formula C4H6NO4, charge -1; SMILES [NH3+][C@@H](CC(=O)[O-])C(=O)[O-]
Right side:
- iminosuccinate [iminoaspartate(1−)]: CHEBI:77875; formula C4H4NO4, charge -1; SMILES [NH2+]=C(CC(=O)[O-])C(=O)[O-]
- succinate [succinate(2−)]: CHEBI:30031; formula C4H4O4, charge -2; SMILES O=C([O-])CCC(=O)[O-]
Reaction SMILES (left to right): O=C([O-])/C=C/C(=O)[O-].[NH3+][C@@H](CC(=O)[O-])C(=O)[O-]>>[NH2+]=C(CC(=O)[O-])C(=O)[O-].O=C([O-])CCC(=O)[O-]
Status: approved, chemically balanced.

Enzymes curated in Swiss-Prot (3 proteins, 3 organisms):
- Bacillus subtilis (strain 168): nadB, L-aspartate oxidase (P38032; physiological direction left-to-right; experimental; PMID:18959769)
- Escherichia coli (strain K12): nadB, L-aspartate oxidase (P10902; physiological direction left-to-right; experimental; PMID:11294641, PMID:12200425, PMID:20149100, PMID:8706750)
- Escherichia coli O157:H7: nadB, L-aspartate oxidase (Q8XA23; physiological direction left-to-right; by similarity)

Literature: PMID:11863440, PMID:28700220, PMID:20149100, PMID:8706750

These participants make up RHEA:30043: fumarate + L-aspartate = iminosuccinate + succinate
Gene Ontology function: GO:0008734 L-aspartate oxidase activity
Cross-references: EcoCyc RXN-9772; MetaCyc RXN-9772
